Pathway figure: Signaling pathways for the polarization of TAMs towards the M1 phenotype
Paper: Orchestration of Tumor-Associated Macrophages in the Tumor Cell-Macrophage-CD8+ T Cell Loop for Cancer Immunotherapy. Lin He, et al. Int J Biol Sci. 2025;21(9). PMC12210125, F2
Text mining of the figure suggests these Homo sapiens genes: SYK, BATF2, YTHDF2, SAMHD1, IFI16, DLL4, DLL1, IRF4

Caption: Signaling pathways for the polarization of TAMs towards the M1 phenotype. a. Activation of the NF-κB signaling pathway. b. Activation of the STAT1/4 signaling pathways. The activation of the NF-κB and STAT1/4 signaling pathways in TAMs induces their polarization towards the M1 phenotype. c. Activation of the STING signaling pathway. MACRO deficiency in TAMs promotes M1 polarization by activating the P2X7R-mediated STING-IFN-β pathway. Concurrently, the genetic deletion of SAMHD1 in tumor cells enhances the activation of the FI16-STING pathway, which subsequently polarizes TAMs to the M1 phenotype. d. Activation of the Notch pathway. Jagged 2-/- lung tumor cells trigger Nr4a-mediated induction of the Notch ligands DLL1/4 in cancer cells. DLL1/4 activates Notch1/2 signaling in macrophages, leading to M1 TAM polarization
